Operon: ytcP to ytcQ operon
Species: Bacillus subtilis 168
Database: SubtiWiki

Genes in order:
1. ytcP (BSU_30170): polygalacturonan and rhamnogalacturonan ABC transporter (permease)
2. ytcQ (BSU_30160): polygalacturonan and rhamnogalacturonan ABC transporter (solute-binding lipoprotein)
